RHO (rhodopsin)
Signalling relations curated in SPIKE. Organism: Homo sapiens.

- Member of: Rhodopsin-alpha (family)
- Upstream: NFIC regulates (effect not stated) RHO by transcription regulation [Mani 2001, PMID 11333267]
- Interacts with: ZFYVE9 [PMID 17693260]